# Pcdhga7
Organism: Mus musculus

Receptors in cell-cell communication lists:
1. Pcdhga7: listed by CellChatDB v2, ConnectomeDB2025; PCDH signalling; cell-cell contact; PMID 35253643, 32694982, 25171406
2. Dlg4 (MAGUK scaffold protein DLG4): listed by NicheNet v1; predicted